chlorodifluoroacetaldehyde
Equus caballus, Comparative Toxicogenomics Database, MeSH C072795

Chlorodifluoroacetaldehyde results in decreased activity of protein:
- BCHE (PMID 8292740)
